Relations of Homo sapiens BCLAF1 in PhosphoSitePlus, through Pathway Commons

BCLAF1 has its phosphorylation controlled by CDK2 [PMID 16565220, 16964243, 18212344, 18452278, 18669648, 18847512 and 18 more]; GSK3B [PMID 15659558, 16083285, 17287340, 17570479, 17924679, 18187866 and 52 more]; SRC [PMID 17287340, 18669648, 18698806, 18707149, 19413330, 20230923 and 13 more].